MRPL44 (mitochondrial ribosomal protein L44)
Signalling relations curated in SPIKE. Organism: Homo sapiens.

Interacts with: SETDB1 (IP) [PMID 16169070]; NFKBIL1 (Y2H) [PMID 17145710, 17353931]; VIM (IP) [PMID 16169070]; IMMT (IP) [PMID 16169070, 16713569]; ARRB2 (Y2H) [PMID 17145710, 17353931]